# PLAAT3
Type: protein
Organism: Homo sapiens
Identifier: P53816
Protein name: Phospholipase A and acyltransferase 3

Targets:
- PLAAT3 down-regulates PPP2CA (indirect). PMID 17374643
- PLAAT3 down-regulates PPP2CB (indirect). PMID 17374643